Canonical WNT/Beta-catenin pathway
Prognostic and Predictive Biomarkers in the Era of Immunotherapy for Lung Cancer. Lucile Pabst, et al. Int J Mol Sci. 2023 Apr;24(8). PMC10145126, F3

The canonical WNT/β-catenin pathway. In this pathway, the WNT ligand binds to a receptor complex (a frizzled receptor associated to a LRP co-receptor) on the surface of the cell, activating a series of downstream signaling events by disrupting the tertiary complex formed by Axin, adenomatous polyposis coli (APC), CK1α, and GSK-3β, that ultimately result in the accumulation of β-catenin in the nucleus. Once in the nucleus, β-catenin interacts with transcription factors (TCF-Lef transcriptional complexes) to promote the expression of genes involved in cell proliferation, differentiation, and survival. However, in the absence of WNT signaling, β-catenin is rapidly degraded by the activated tertiary complex formed by GSK-3β, APC, and Axin. Thus, the balance between active WNT signaling and β-catenin degradation is critical for proper cell function and homeostasis.

Possible Homo sapiens genes, matched automatically to the figure's text: WNT1, WNT2, WNT2B, WNT3, WNT3A, WNT4, WNT6, WNT7A, WNT7B, WNT8A, WNT8B, WNT9A, WNT9B, WNT10A, WNT10B, WNT11, WNT16, WNT5A, WNT5B, FZD1, FZD10, FZD2, FZD3, FZD4, FZD5, FZD6, FZD7, FZD8, FZD9, RPSA, LRP1, PTPRA, MVP, AXIN1, AXIN2, CSNK1A1, GSK3A, GSK3B, APC, PROC, CTNNB1, HNF4A
